# Hydroxyacid oxidase 1 (gene HAO1, UniProt Q9UJM8, HMDBP00787, locus 20p12); also called GOX, Glycolate oxidase, HAOX1

Organism: Homo sapiens
EC: 1.1.3.15, 1.2.3.5
Location: Peroxisome
General function: Involved in FMN binding
Specific function: Has 2-hydroxyacid oxidase activity. Most active on the 2-carbon substrate glycolate, but is also active on 2-hydroxy fatty acids, with high activity towards 2-hydroxy palmitate and 2-hydroxy octanoate.
Domains: FMN_dh (PF01070)

## Reactions
(S)-2-hydroxy acid + Oxygen = 2-oxo acid + Hydrogen peroxide (experimental data)
reaction R00475 (experimental data)

## Pathways
glycolate degradation; Glyoxylate and dicarboxylate metabolism (map00630); Peroxisome (map04146)

## Associated metabolites
Flavin mononucleotide (PMID 17139284, 17016423, 10592235); Oxygen; Hydrogen peroxide; Glycolic acid; Glyoxylic acid

## Gene Ontology
Biological process: cellular nitrogen compound metabolic process; response to oxidative stress; glyoxylate metabolic process; glycolate catabolic process; fatty acid alpha-oxidation
Cellular component: peroxisomal matrix
Function: oxidoreductase activity; binding; nucleotide binding; catalytic activity; fmn binding
Molecular function: very-long-chain-(S)-2-hydroxy-acid oxidase activity; FMN binding; glycolate oxidase activity; glyoxylate oxidase activity; long-chain-(S)-2-hydroxy-long-chain-acid oxidase activity; medium-chain-(S)-2-hydroxy-acid oxidase activity
Process: metabolic process; oxidation reduction

## References
PMID 15489334, PMID 11780052, PMID 10978532, PMID 10777549, PMID 18215067, PMID 20054120